Reaction catalysed:
- 2 reduced [2Fe-2S]-[ferredoxin] + Na(+)(in) + NAD(+) + H(+) = 2 oxidized [2Fe-2S]-[ferredoxin] + Na(+)(out) + NADH
Rhea reactions: 2 reduced [2Fe-2S]-[ferredoxin] + Na(+)(in) + NAD(+) + H(+) = 2 oxidized [2Fe-2S]-[ferredoxin] + Na(+)(out) + NADH (RHEA:46800)
Cofactors recorded on its proteins: [4Fe-4S] cluster (2), FMN (2)

Swiss-Prot proteins (6 in 1 organisms):
- Acetobacterium woodii (strain ATCC 29683 / DSM 1030 / JCM 2381 / KCTC 1655 / WB1): rnfA (H6LC28), rnfB (H6LC27), rnfC (H6LC32), rnfD (H6LC31), rnfE (H6LC29), rnfG (H6LC30)

This is EC 7.2.1.2, ferredoxin--NAD(+) oxidoreductase (Na(+)-transporting).
Other names: Rnf complex
Class: Translocases (EC 7.-.-.-) > Catalysing the translocation of inorganic cations (EC 7.2.-.-) > Linked to oxidoreductase reactions (EC 7.2.1.-)
Comments:
- This electron transport complex, isolated from the bacterium Acetobacterium woodii, couples the energy from reduction of NAD(+) by ferredoxin to pumping sodium ions out of the cell, generating a gradient across the cytoplasmic membrane.
- Formerly EC 1.18.1.8.
